ME3
Organism: Homo sapiens

Complexes listed under this subunit:
1. ME3 x4 [PDB; PDB:8e76, PDB:8e8o, PDB:8e78, PDB:8eyn, PDB:8eyo]